Pathway: peptidoglycan recycling
Organism: Clostridioides difficile (strain 630) (Peptoclostridium difficile)

Class: Cell wall biogenesis

Member: Anhydro-N-acetylmuramic acid kinase, gene anmK (CD630_30510), UniProt Q184N9, EC 2.7.1.170
  1,6-anhydro-N-acetyl-beta-muramate + ATP + H2O = N-acetyl-D-muramate 6-phosphate + ADP + H(+) [RHEA:24952]
  Function: Catalyzes the specific phosphorylation of 1,6-anhydro-N-acetylmuramic acid (anhMurNAc) with the simultaneous cleavage of the 1,6-anhydro ring, generating MurNAc-6-P. Is required for the utilization of anhMurNAc either imported from the medium or derived from its own cell wall murein, and thus plays a role in cell wall recycling.
  Evidence for the pathway: by sequence model
